coagulation factor VIIa
EC 3.4.21.21
Class: Hydrolases > Acting on peptide bonds (peptidases) > Serine endopeptidases
Also called: blood-coagulation factor VIIa; activated blood coagulation factor VII

## Reaction
* Selective cleavage of Arg!Ile bond in factor X to form factor Xa

## Comment
* Formed from the precursor factor VII. The cattle enzyme is more readily inhibited by diisopropyl fluorophosphate than the human [1]. In peptidase family S1 (trypsin family)

## Orthologs
* coagulation factor VII (F7, K01320): human F7

## History
* EC 3.4.21.21 created 1978

## References
* Nemerson Y and Esnouf MP. Activation of a proteolytic system by a membrane lipoprotein: mechanism of action of tissue factor. Proc Natl Acad Sci U S A 70:310-4 (1973) PMID:4510277
* Davie EW et al. The role of serine proteases in the blood coagulation cascade. Adv Enzymol Relat Areas Mol Biol 48:277-318 (1979) PMID:367103
* Jackson CM and Nemerson Y. Blood coagulation. Annu Rev Biochem 49:765-811 (1980) PMID:6996572
* Broze GJ Jr and Majerus PW. Human factor VII. Methods Enzymol 80:228-237 (1981)
